Organism: Homo sapiens
Source: UniProt keyword, keyword

Members (335):
ABAT, ABCE1, ACO1, ACO2, ACP5, ACP7, ADGB, ADI1, ADO, AGMO, AIFM3, ALKBH1, ALKBH2, ALKBH3, ALKBH4, ALKBH5, ALKBH6, ALKBH7, ALKBH8, ALOX12, ALOX12B, ALOX15, ALOX15B, ALOX5, ALOXE3, AMDHD1, AOX1, APP, ASPH, ASPHD2, BBOX1, BCO1, BCO2, BRIP1, CAT, CBS, CDK5RAP1, CDKAL1, CDO1, CH25H, CIAO3, CIAPIN1, CISD1, CISD2, CISD3, COQ7, COX15, COX5A, CYB561, CYB561A3
CYB561D1, CYB561D2, CYB5A, CYB5B, CYB5D1, CYB5R4, CYBA, CYBB, CYBRD1, CYC1, CYCS, CYGB, CYP11A1, CYP11B1, CYP11B2, CYP17A1, CYP19A1, CYP1A1, CYP1A2, CYP1B1, CYP20A1, CYP21A2, CYP24A1, CYP26A1, CYP26B1, CYP26C1, CYP27A1, CYP27B1, CYP27C1, CYP2A13, CYP2A6, CYP2A7, CYP2B6, CYP2C18, CYP2C19, CYP2C8, CYP2C9, CYP2D6, CYP2D7, CYP2E1, CYP2F1, CYP2G1P, CYP2J2, CYP2R1, CYP2S1, CYP2U1, CYP2W1, CYP39A1, CYP3A4, CYP3A43
CYP3A5, CYP3A7, CYP46A1, CYP4A11, CYP4A22, CYP4B1, CYP4F11, CYP4F12, CYP4F2, CYP4F22, CYP4F3, CYP4F8, CYP4V2, CYP4X1, CYP4Z1, CYP51A1, CYP7A1, CYP7B1, CYP8B1, DBR1, DDX11, DDX11L8, DDX12P, DGCR8, DNA2, DNAJC24, DOHH, DPH1, DPH2, DPH3, DPH3P1, DPYD, EGLN1, EGLN2, EGLN3, ELP3, EPX, ERCC2, ETFDH, ETHE1, EXO5, FA2H, FADS2B, FBXL5, FDX1, FDX2, FECH, FRRS1, FTH1, FTH1P19
FTHL17, FTL, FTMT, FTO, FXN, GLRX2, GLRX3, GLRX5, GUCY1B1, GUCY1B2, HAAO, HBA2, HBB, HBD, HBE1, HBG1, HBG2, HBM, HBQ1, HBZ, HCCS, HEPH, HFE, HGD, HIF1AN, HMOX1, HMOX2, HPD, HPDL, HPX, HR, IDO1, IDO2, IREB2, ISCA1, ISCA2, ISCU, JMJD1C, JMJD4, JMJD6, JMJD7, KDM2A, KDM2B, KDM3A, KDM3B, KDM4A, KDM4B, KDM4C, KDM4D, KDM4E
KDM4F, KDM5A, KDM5B, KDM5C, KDM5D, KDM6A, KDM6B, KDM7A, KDM8, KIAA0753, KIF4A, KIF4B, LCN2, LIAS, LPO, LTF, MB, MELTF, METTL17, MIOX, MIPEP, MOCS1, MPO, MSMO1, MT-CO1, MT-CYB, MUTYH, MYLIP, NDUFS1, NDUFS2, NDUFS7, NDUFS8, NDUFV1, NDUFV2, NENF, NFS1, NFU1, NGB, NOS1, NOS2, NOS3, NOX1, NOX3, NPAS2, NR1D1, NR1D2, NTHL1, NUBP1, NUBP2, NUBPL
OGFOD1, OGFOD2, OGFOD3, P3H1, P3H2, P3H3, P4HA1, P4HA2, P4HA3, P4HTM, PAH, PGRMC1, PHF2, PHF8, PHYH, PHYHD1, PIR, PLOD1, PLOD2, PLOD3, POLD1, POLE, PPAT, PPP2CA, PPP3CA, PPP3CB, PPP3CC, PRIM2, PTGIS, PTGS1, PTGS2, PXDN, PXDNL, REV3L, RFESD, RIOX1, RIOX2, RPE, RPE65, RPEL1, RRM2, RRM2B, RSAD1, RSAD2, RSBN1, RSBN1L, RTEL1, SC5D, SCARA5, SCD
SCD5, SDHB, SDHC, SDHD, SLC11A1, SLC11A2, SLC22A17, SLC25A28, SLC25A37, SLC25A39, SLC40A1, STEAP1, STEAP2, STEAP3, STEAP4, SUOX, TBXAS1, TDO2, TET1, TET2, TET3, TF, TH, THAP4, TMLHE, TPH1, TPH2, TPO, TYW1, TYW1B, TYW5, UQCRFS1, UQCRFS1P1, UTY, XDH

Category: Iron